MNXR150920: docosahexaenoic acid omega-hydroxylase

Reaction: 22-hydroxy-(4Z,7Z,10Z,13Z,16Z,19Z)-docosahexaenoate (MNXM146346) + an oxidized flavin (MNXM729100) + H2O (WATER) = (4Z,7Z,10Z,13Z,16Z,19Z)-docosahexaenoate (MNXM7161) + a reduced flavin (MNXM728238) + O2 (MNXM735438)
Not balanced or not checked.
Compounds:
- 22-hydroxy-(4Z,7Z,10Z,13Z,16Z,19Z)-docosahexaenoate (MNXM146346; chebi:77015), C22H31O3, charge -1, SMILES O=C([O-])CC/C=C\C/C=C\C/C=C\C/C=C\C/C=C\C/C=C\CCO
- an oxidized flavin (MNXM729100; chebi:60531), C12H8N4O2*, charge -1, SMILES [*]N1C2=CC(C)=C(C)C=C2N=C2C(=O)[N-]C(=O)N=C21
- H2O (WATER; mnx:WATER), H2O, charge 0, SMILES [H]O[H]
- (4Z,7Z,10Z,13Z,16Z,19Z)-docosahexaenoate (MNXM7161; chebi:77016), C22H31O2, charge -1, SMILES CC/C=C\C/C=C\C/C=C\C/C=C\C/C=C\C/C=C\CCC(=O)[O-]
- a reduced flavin (MNXM728238; chebi:62787), C12H11N4O2*, charge 0, SMILES [*]N1C2=CC(C)=C(C)C=C2NC2=C1NC(=O)NC2=O
- O2 (MNXM735438; chebi:15379), O2, charge 0, SMILES O=O
EC numbers: 1.14.14.79 (docosahexaenoic acid omega-hydroxylase)

The same reaction in each source database:
- MetaCyc RXN-15675: (4Z,7Z,10Z,13Z,16Z,19Z)-docosahexaenoate + a reduced [NADPH-hemoprotein reductase] + dioxygen => 22-HDoHE + an oxidized [NADPH-hemoprotein reductase] + H2O
